Pathway figure: Hub-pathway network of GSZD
Paper: Guizhi-Shaoyao-Zhimu decoction attenuates rheumatoid arthritis partially by reversing inflammation-immune system imbalance. Qiuyan Guo, et al. J Transl Med. 2016;14:165. PMC4898408, F3
Automatic matches of the figure's words to Homo sapiens gene names (unchecked): JUN, TNF, LTA, FLG, PROC, CHUK, PPARG, FCGR2A, NR3C1, PARP1

Caption: Hub-pathway network of GSZD. The pathway enrichment analysis showed that the hubs, identified from the interaction network of putative targets of GSZD and known RA-related targets, were more frequently implicated into T/B cell receptor signaling pathway, Toll-like receptor signaling pathway, Osteoclast differentiation, NF-kappa B signaling pathway, TNF signaling pathway, Chemokine signaling pathway, VEGF signaling pathway and Neuroactive ligand-receptor interaction, which all play crucial roles in the main pathological events during the RA progression, such as inflammation, synovial pannus formation, inflammatory cell infiltration, angiogenesis, joint destruction and pain. Yellow nodes refer to the putative targets of GSZD; Blue nodes refer to the known RA-related targets; Green nodes refer to other human genes interacted with the putative targets of GSZD or the known RA-related targets
